4-Dedimethylamino-4-oxo-anhydrotetracycline (cpd04031) in ModelSEED biochemistry

formula C20H14NO8, charge -1, mass 396.0; SMILES Cc1c2c(c(O)c3c(O)cccc13)C(=O)[C@]1(O)C(=O)C(C(N)=O)=C([O-])C(=O)[C@@H]1C2; InChIKey OJQSYBOSDDVFNO-LXGOIASLSA-M

Synonyms: (4aR,12aS)-3,10,11,12a-tetrahydroxy-6-methyl-1,4,12-trioxo-4a,5-dihydrotetracene-2-carboxamide; (4aS,12aR)-3-carbamoyl-4a,6,7-trihydroxy-11-methyl-1,4,5-trioxo-1,4,4a,5,12,12a-hexahydrotetracen-2-olate; 4-Keto-ATC; 4-Keto-anhydrotetracycline; 4-Ketoanhydrotetracycline; 4-dedimethylamino-4-oxoanhydrotetracycline; 4-keto-ATC; 4-oxo-anhydrotetracycline

KEGG C06627; MetaCyc CPD-19272; ChEBI 132737

Formed in:
- H2O + NADP + 4-Hydroxy-6-methylpretetramide <=> NADPH + H+ + 4-Dedimethylamino-4-oxo-anhydrotetracycline (rxn06918)
- NADPH + O2 + H+ + 4-Hydroxy-6-methylpretetramide => H2O + NADP + 4-Dedimethylamino-4-oxo-anhydrotetracycline (rxn14292, EC 1.14.-.-, 1.14.13.233)
- 2 NADPH + 2 O2 + 2 H+ + 6-Methylpretetramide => 2 H2O + 2 NADP + 4-Dedimethylamino-4-oxo-anhydrotetracycline (rxn16052, EC 1.14.-.-)
- 4-Dedimethyl-6-dehydro-anhydrotetracycline => 4-Dedimethylamino-4-oxo-anhydrotetracycline (rxn16059)
Consumed in:
- H2O2 + 2 Cl- + 2 4-Dedimethylamino-4-oxo-anhydrotetracycline => 2 H2O + 2 4-Dedimethylamine-4-oxo-anhydro-7-Cl-tetracycline (rxn03756, EC 1.14.14.-)
- NADPH + H+ + 4-Dedimethylamino-4-oxo-anhydrotetracycline => H2O + NADP + 4-Hydroxy-6-methylpretetramide (rxn03760)
- 4-Dedimethylamino-4-oxo-anhydrotetracycline + 2 Activated methyl group + Amino group donor <=> Anhydrotetracycline (rxn06915)
- O2 + H+ + Cl- + FADH2 + 4-Dedimethylamino-4-oxo-anhydrotetracycline => 2 H2O + FAD + 4-Dedimethylamine-4-oxo-anhydro-7-Cl-tetracycline (rxn39500)
- H+ + 4-Dedimethylamino-4-oxo-anhydrotetracycline + Aminated-Amine-Donors <=> 4-Dedimethyl-6-dehydro-anhydrotetracycline + Deaminated-Amine-Donors (rxn42948, EC 2.6.1.M2)